5-diphosphomevalonate (cpd00841) in ModelSEED biochemistry

formula C6H11O10P2, charge -3, mass 305.0; SMILES CC(O)(CCOP(=O)([O-])OP(=O)([O-])O)CC(=O)[O-]; InChIKey SIGQQUBJQXSAMW-ZCFIWIBFSA-K

Synonyms: (3R)-3-hydroxy-3-methyl-5-{[(phosphonatooxy)phosphinato]oxy}pentanoate; (R)-5-Diphosphomevalonate; (R)-5-diphosphomevalonate; (R)-mevalonate diphosphate; mevalonate-5-PP; mevalonate-diphosphate

KEGG C01143; MetaCyc CPD-641; ChEBI 57557; BiGG 5dpmev

Formed in:
- ATP + H+ + 5-phosphomevalonate <=> ADP + 5-diphosphomevalonate (rxn02322, EC 2.7.4.2)
Consumed in:
- ATP + 5-diphosphomevalonate => ADP + Phosphate + CO2 + H+ + Isopentenyldiphosphate (rxn00829, EC 4.1.1.33)
- 5-diphosphomevalonate <=> CO2 + methyl-3-hydroxyl diphosphate (rxn10503)